Iproniazid (INN)
KEGG drug D02579

## Properties
Formula: C9H13N3O
Exact mass: 179.1059
Mol weight: 179.22

## Efficacy
Antibacterial (tuberculostatic), Antidepressant, Monoamine oxidase (MAO) inhibitor

## Targets
MAO

## Pathways of the targets
Glycine, serine and threonine metabolism (hsa00260)
Arginine and proline metabolism (hsa00330)
Histidine metabolism (hsa00340)
Tyrosine metabolism (hsa00350)
Phenylalanine metabolism (hsa00360)
Tryptophan metabolism (hsa00380)
Drug metabolism - cytochrome P450 (hsa00982)
Serotonergic synapse (hsa04726)
Dopaminergic synapse (hsa04728)

## Class
Neuropsychiatric agent
DG01568  MAO inhibitor
DG01519  Non-selective monoamine oxidase inhibitor

## Classification
Anatomical Therapeutic Chemical (ATC) classification > N NERVOUS SYSTEM > N06 PSYCHOANALEPTICS > N06A ANTIDEPRESSANTS > N06AF Monoamine oxidase inhibitors, non-selective > N06AF05 Iproniazide
Drug groups > Neuropsychiatric agent > DG01568  MAO inhibitor > DG01519  Non-selective monoamine oxidase inhibitor > DG00950  Iproniazide
Target-based classification of drugs > Enzymes > Oxidoreductases (EC1) > Amine oxidases > MAO

## Comment
Hydrazide derivative
Same as: C11777
ATC code: N06AF05
Chemical structure group: DG00950

## Cross-references
CAS: 54-92-2
PubChem: 17396750
ChEBI: 5958
LigandBox: D02579
J-GLOBAL: J4.158K
